Organism: Pyrobaculum calidifontis (strain DSM 21063 / JCM 11548 / VA1)

Sub-pathway: L-tryptophan from chorismate
Step 2 of 5: Anthranilate phosphoribosyltransferase, gene trpD (Pcal_1208), UniProt A3MVG6, EC 2.4.2.18
  N-(5-phospho-beta-D-ribosyl)anthranilate + diphosphate = 5-phospho-alpha-D-ribose 1-diphosphate + anthranilate [RHEA:11768]
  Cofactors: Mg(2+)
  Function: Catalyzes the transfer of the phosphoribosyl group of 5-phosphorylribose-1-pyrophosphate (PRPP) to anthranilate to yield N-(5'-phosphoribosyl)-anthranilate (PRA).
  Evidence for the pathway: by sequence model

Pathway: L-tryptophan biosynthesis (amino-acid biosynthesis) in Pyrobaculum calidifontis (strain DSM 21063 / JCM 11548 / VA1).
